# Transferred to 1.13.11.47
EC 1.13.99.5
Class: Oxidoreductases > Acting on single donors with O2 as oxidant and incorporation of oxygen into the substrate (oxygenases). The oxygen incorporated need not be derived from O2 > Miscellaneous

[Comment]
Transferred entry: now EC 1.13.11.47, 3-hydroxy-4-oxoquinoline 2,4-dioxygenase (EC 1.13.99.5 created 1999, deleted 2001)
